# D-2-hydroxyglutarate dehydrogenase
EC 1.1.99.39
Class: Oxidoreductases > Acting on the CH-OH group of donors > With unknown physiological acceptors
Systematic name: (R)-2-hydroxyglutarate:acceptor 2-oxidoreductase
Also called: D2HGDH (gene name)

Reaction
- (R)-2-hydroxyglutarate + acceptor = 2-oxoglutarate + reduced acceptor

Reactions in KEGG
- (R)-2-Hydroxyglutarate + Acceptor <=> 2-Oxoglutarate + Reduced acceptor (R10575)

Substrates
- (R)-2-hydroxyglutarate; acceptor

Products
- 2-oxoglutarate; reduced acceptor

Comment
- Contains FAD. The enzyme has no activity with NAD+ or NADP+, and was assayed in vitro using artificial electron acceptors. It has lower activity with (R)-lactate, (R)-2-hydroxybutyrate and meso-tartrate, and no activity with the (S) isomers. The mammalian enzyme is stimulated by Zn2+, Co2+ and Mn2+.

Orthologs
- D-2-hydroxyglutarate dehydrogenase (D2HGDH, K18204): human D2HGDH; Arabidopsis D2HGDH

History
- EC 1.1.99.39 created 2013

References
- Engqvist M et al. Two D-2-hydroxy-acid dehydrogenases in Arabidopsis thaliana with catalytic capacities to participate in the last reactions of the methylglyoxal and beta-oxidation pathways. J Biol Chem 284:25026-37 (2009) PMID:19586914
- Achouri Y et al. Identification of a dehydrogenase acting on D-2-hydroxyglutarate. Biochem J 381:35-42 (2004) PMID:15070399
